One subsystem of Published model iMO1056, a genome-scale metabolic model of Pseudomonas aeruginosa PAO1: 7 reactions and 7 genes.
The model file names no subsystems; reactions are grouped by the subsystem or pathway that their identifiers have in BiGG, VMH, KEGG or MetaCyc, so a group may be only a fragment of its pathway.

1. 2-dehydro-3-deoxy-phosphogluconate aldolase, EC 4.1.2.14, 4.1.2.55
   2-Dehydro-3-deoxy-D-gluconate 6-phosphate => Glyceraldehyde 3-phosphate + Pyruvate  (cytosol)
   Genes: PA3131 or PA3181

2. transketolase, EC 2.2.1.1
   alpha-D-Ribose 5-phosphate + D-Xylulose 5-phosphate <=> Glyceraldehyde 3-phosphate + Sedoheptulose 7-phosphate  (cytosol)
   Genes: tktA

3. transketolase, EC 2.2.1.1
   D-Erythrose 4-phosphate + D-Xylulose 5-phosphate <=> D-Fructose 6-phosphate + Glyceraldehyde 3-phosphate  (cytosol)
   Genes: tktA

4. Glucose-6-phosphate isomerase, EC 5.1.3.15, 5.3.1.9
   D-Glucose 6-phosphate <=> beta-D-glucose 6-phosphate  (cytosol)
   Genes: pgi

5. 6-phosphogluconolactonase, EC 3.1.1.31
   6-phospho-D-glucono-1,5-lactone + H2O => 6-Phospho-D-gluconate + H+  (cytosol)
   Genes: pgl

6. ribose-5-phosphate isomerase, EC 5.3.1.6
   alpha-D-Ribose 5-phosphate <=> D-Ribulose 5-phosphate  (cytosol)
   Genes: rpiA

7. ribulose 5-phosphate 3-epimerase, EC 5.1.3.1
   D-Ribulose 5-phosphate <=> D-Xylulose 5-phosphate  (cytosol)
   Genes: rpe

Genes: PA3131, PA3181, pgi, pgl, rpe, rpiA, tktA

Subsystem: Pentose phosphate pathway